Curated chemical-gene interactions, Comparative Toxicogenomics Database
Organism: Chlorocebus aethiops

The compound affects the expression of protein:
- PPP1CC (PMID 15113600)

Compound: Aluminum Chloride (MeSH D000077410)
